Antagonistic Regulation of Flowering Time through Distinct Regulatory Subunits of Protein Phosphatase 2A
Antagonistic Regulation of Flowering Time through Distinct Regulatory Subunits of Protein Phosphatase 2A. Behzad Heidari, et al. PLoS One. 2013;8(7):e67987. PMC3743257, F1

Expression of key genes of each pathway, CO, FLC, and MYB33 as well as FT and SOC1 of the floral integrator were tested. SPL3 and miR156, which can influence flowering by an endogenous pathway acting downstream of the floral integrator were also tested. ELF6 and EDM2 genes are known to delay and advance flowering, respectively. Mutants (knockout) lines of elf6 and edm2 were included as control lines. Genes (transcripts) tested in this work are shown in blue. Genes mutated in Arabidopsis lines tested in this work are shown in red. The work showed that PP2A-B55 was a negative regulator of flowering time possibly acting downstream of/at the floral integrator, whereas PP2A-B’γ was a positive component in flower induction acting through modulation of FLC expression.

Candidate Homo sapiens genes, from OCR of the figure and alias matching: CCA1
